A lipid-related gene of Mus musculus (LIPID MAPS Proteome Database).

Summary: This gene encodes a small protein with a conserved DUF343 domain. The human ortholog of this gene expresses two distinct proteins from upstream and downstream coding regions. The upstream CDS encoding a DUF343 domain-containing protein has been conserved at this mouse locus, but the downstream CDS encoding a subunit of an enzyme involved in glycosylphosphatidylinositol biosynthesis has not been conserved. Instead, a separate locus on mouse chromosome 9 encodes the mouse homolog of the human phosphatidylinositol glycan anchor biosynthesis, class Y protein. [provided by RefSeq, Jul 2008]
Similarity: Belongs to the PREY family. {ECO:0000305}.
Similarity: Contains 1 TRM112 domain. {ECO:0000305}.
Subcellular Location: Mitochondrion {ECO:0000305}.
GO process: GPI anchor biosynthetic process (ISS); positive regulation of metabolic process (ISS)
GO component: endoplasmic reticulum membrane (ISS); glycosylphosphatidylinositol-N-acetylglucosaminyltransferase (GPI-GnT) complex (ISS); mitochondrion (IDA); plasma membrane (ISA)
Domains: Uncharacterised protein family UPF0434/Trm112

Name of this entry: Pyurf, Pigy upstream reading frame (Mus musculus).